MNXR200236: reaction in the MetaNetX namespace

Reaction: a beta-D-GlcNAc-N-Asn-[protein] + Man9GlcNAc[extracellular = an N(4)-[alpha-D-Man-(1->2)-alpha-D-Man-(1->2)-alpha-D-Man-(1->3)-[alpha-D-Man-(1->2)-alpha-D-Man-(1->3)-[alpha-D-Man-(1->2)-alpha-D-Man-(1->6)]-alpha-D-Man-(1->6)]-beta-D-Man-(1->4)-beta-D-GlcNAc-(1->4)-beta-D-GlcNAc]-L-Asn residue + H2O
Mass and charge balanced.
EC numbers: 3.2.1

The same reaction in each source database:
- MetaCyc RXN-23729: Man9GlcNAc2-[protein]  (isomer 9A1,2,3B1,2,3) + H2O => Man9GlcNAc[extracellular + a beta-D-GlcNAc-N-Asn-[protein]
